Glyoxylate Metabolism in Staphylococcus aureus subsp. aureus N315
Subsystem of iSB619, a genome-scale metabolic model of Staphylococcus aureus subsp. aureus N315. It holds 3 reactions and 5 genes.

1. Formate dehydrogenase, EC 1.2.1.2
   Formate + Nicotinamide adenine dinucleotide => CO2 + Nicotinamide adenine dinucleotide - reduced  (cytosol)
   Genes: SA_RS01030 and SA_RS12085

2. Glycerate kinase, EC 2.7.1.31
   ATP + (R)-Glycerate => 3-Phospho-D-glycerate + ADP + H+  (cytosol)
   Genes: SA_RS12750 or SA_RS03970

3. Phosphoglycolate phosphatase, EC 3.1.3.18
   2-Phosphoglycolate + H2O => Glycolate + Phosphate  (cytosol)
   Genes: SA_RS02995

Genes: SA_RS01030, SA_RS12085, SA_RS12750, SA_RS03970, SA_RS02995